MNXR169627: reaction in the MetaNetX namespace

Reaction: tRNA(Glu) (MNXM1091273) + ATP (MNXM3) + L-glutamate (MNXM741173) = L-glutamyl-tRNA(Gln) (MNXM1091284) + diphosphate (MNXM11) + AMP (MNXM728294)
Not balanced or not checked.
Compounds:
- tRNA(Glu) (MNXM1091273; rheaG:9663)
- ATP (MNXM3; chebi:30616), C10H12N5O13P3, charge -4, SMILES NC1=NC=NC2=C1N=CN2[C@@H]1O[C@H](COP(=O)([O-])OP(=O)([O-])OP(=O)([O-])[O-])[C@@H](O)[C@H]1O
- L-glutamate (MNXM741173; chebi:29985), C5H8NO4, charge -1, SMILES [NH3+][C@@H](CCC(=O)[O-])C(=O)[O-]
- L-glutamyl-tRNA(Gln) (MNXM1091284; rheaG:9684)
- diphosphate (MNXM11; chebi:33019), HO7P2, charge -3, SMILES [H]OP(=O)([O-])OP(=O)([O-])[O-]
- AMP (MNXM728294; chebi:456215), C10H12N5O7P, charge -2, SMILES NC1=NC=NC2=C1N=CN2[C@@H]1O[C@H](COP(=O)([O-])[O-])[C@@H](O)[C@H]1O

The same reaction in each source database:
- Rhea 51156: tRNA(Glu) + L-glutamate + ATP = L-glutamyl-tRNA(Gln) + AMP + diphosphate
